# Cinncassiol D3
KEGG compound C17655

Properties
Formula: C20H32O6
Exact mass: 368.2199
Mol weight: 368.4645

Cross-references
PubChem: 96023998
ChEBI: 81250
